Dinitrotoluene Degradation

ModelSEED biochemistry holds 13 reactions in this class.

Broader classes: Nitroaromatic Compound Degradation; Aromatic Compound Degradation; Degradation/Utilization/Assimilation

Pathways whose reactions all fall in this class (3):
- 1-chloro-2-nitrobenzene degradation (1 reactions)
- 2,4-dinitrotoluene degradation (9 reactions)
- 2,6-dinitrotoluene degradation (3 reactions)